Protoporphyrin-IX biosynthesis in Physcomitrium patens (Spreading-leaved earth moss) (Physcomitrella patens)

Class: Porphyrin-containing compound metabolism

Sub-pathway: coproporphyrinogen-III from 5-aminolevulinate
Step 1 of 4: Delta-aminolevulinic acid dehydratase, chloroplastic, gene HEMB, UniProt Q43058, EC 4.2.1.24
  2 5-aminolevulinate = porphobilinogen + 2 H2O + H(+) [RHEA:24064]
  Cofactors: Mg(2+)
  Location: Plastid, chloroplast
  Function: Catalyzes an early step in the biosynthesis of tetrapyrroles. Binds two molecules of 5-aminolevulinate per subunit, each at a distinct site, and catalyzes their condensation to form porphobilinogen (By similarity).
